Curated chemical-gene interactions, Comparative Toxicogenomics Database
Organism: Cricetulus griseus

The compound results in increased expression of mRNA:
- MT2 (PMID 15965962)

Compound: Sodium Hydroxide (MeSH D012972)
